Pathway figure: Kinetic changes in gene expression of selected components of Th2 responses
Paper: Comparative kinetic analyses of gene profiles of naïve CD4+ and CD8+ T cells from young and old animals reveal novel age-related alterations. Noweeda Mirza, et al. Aging Cell. ;10(5):853-867. PMC3919687, F6
Possible Homo sapiens genes, matched automatically to the figure's text: GATA1, STAT6, JAK3, SOCS1, MAF, TYK2, STAT3

Caption: Kinetic changes in gene expression of selected components of Th2 responses. Pathways were generated by Ingenuity Pathway analysis. (A) Pathway analysis of Th2 differentiation. (B) IL-10 Signaling and IL-4Rα expression, and (C) IL-4 signaling and production. Adjacent to each step of the pathway are the gene profile plots of old and young CD4+ T cells. Axis labels the same as in .
